Candidate Homo sapiens genes, from OCR of the figure and alias matching: PTPN5, RTN1, ZFYVE9, RTN4, SPECC1, SEC61A1, PPP1CA

Caption: Post-endocytosis, coronavirus can traffic to the endosome where it fuses with the endosomal membrane, thereby releasing the viral nucleocapsid into the cytosol (step 1). After uncoating, the positive-strand RNA is likely co-translationally translocated on the ER via the Sec61 translocon (step 2). This generates polyproteins pp1a and pp1ab which, following proteolytic cleavage, produce non-structural proteins (NSPs) 1–16. Some of the NSPs facilitate the formation of an ER-derived double-membrane vesicle (DMV) (step 3) that functions as the replication site of the viral genomic RNA (gRNA) (step 4). Intriguingly, sub-genomic RNA (sgRNA) produced after nested transcription of the gRNA also occurs in the DMV; the sgRNAs encode the four viral structural proteins S, E, M, and N. Next, the replicated gRNA and sgRNA are exported from the interior of the DMV into the cytosol (step 5). The sgRNA encoding S, E, and M are targeted to the ER where the translation of their messages generates the S, E, and M transmembrane proteins (step 6), while the sgRNA encoding N is translated in the cytosol to produce the N protein. The cytosolic N protein then associates with the gRNA, and the complex is targeted to the ERGIC compartment where it assembles with the S, E, and M proteins (which reached the ERGIC from the ER) (step 7). The newly assembled virus finally exits the host cell via the secretory pathway.
Paper: ER functions are exploited by viruses to support distinct stages of their life cycle. Yu-Jie Chen, et al. Biochem Soc Trans. ;48(5):2173-2184. PMC7880721, F4
Pathway figure: ER promotes viral translation, replication, sub-genomic transcription, and assembly of coronaviruses
